GM3 analog
KEGG glycan G06320
Also called: (Gal)1 (Glc)1 (Neu)1 (Cer)1

Properties
Mass: 573.5 (Cer)
Composition: (Gal)1 (Glc)1 (Neu)1 (Cer)1

Cross-references
CCSD
GlyTouCan: G43851BV
JCGGDB: JCGG-STR027272
